Ortholog: two-component system, LytTR family, sensor histidine kinase NatK
KEGG ortholog K11640
Symbol: natK
EC: 2.7.13.3

## Pathways
  Two-component system (map02020)

## Functional classification
  KEGG Orthology (KO) > Brite Hierarchies > Protein families: metabolism > Protein kinases
  KEGG Orthology (KO) > Brite Hierarchies > Protein families: signaling and cellular processes > Two-component system
  Enzymes > 2. Transferases > 2.7  Transferring phosphorus-containing groups > 2.7.13  Protein-histidine kinases > 2.7.13.3  histidine kinase
  Protein kinases > Histidine kinases > LytTR family [OT]
  Two-component system > LytTR family > NatK-NatR (sodium extrusion)

## Genes in model organisms
  Bacillus subtilis subsp. subtilis 168: natK

## Cross-references
  COG: COG3290
  GO: 0000155

## References
  Ogura M et al. The Bacillus subtilis NatK-NatR two-component system regulates expression of the natAB operon encoding an ABC transporter for sodium ion extrusion. Microbiology 153:667-75 (2007) PMID:17322186 [Bacillus]
